Organism: Homo sapiens

Regulation collected from pathway and interaction resources:
1. AR (Androgen receptor) regulates transcription of [this gene product] [HTRIdb; PMID 20610535]
2. FOXP3 (Forkhead box protein P3) regulates transcription of [this gene product] [HTRIdb; PMID 20554955]
3. Binding partners, no direction known: CCNDBP1 [HuRI, IntAct; PMID 21516116, 25416956, 32296183]

Intercellular roles and location: intracellular

Target: MRPL15
Identifier: Q9P015
Protein name: Large ribosomal subunit protein uL15m